Organism: Escherichia coli K-12 MG1655
General function: protein maturation
Specific function: Required for the formation of all three hydrogenase isoenzymes.

Gene Ontology:
Function: 4 iron, 4 sulfur cluster binding; carbon monoxide binding; cellular protein modification process; iron ion binding; protein maturation

Protein: Hydrogenase isoenzymes formation protein HypD (hypD, b2729, UniProt P24192)